Regulon: RGM1 regulon
Organism: Saccharomyces cerevisiae S288c
Source: YEASTRACT+
Targets: 589 genes: 75 with DNA binding evidence, 520 with expression evidence, 6 with both
Sign: positive means that the factor raises the gene's expression
Systematic name: YMR182C
Product: Rgm1p

Chip-on-chip (direct evidence; Harbison 2004, PMID 15343339). Strain S288c. Condition: YPD medium; mid-log phase. Genes bound (8):
YDR543C, MSR1, YIL175W, YIL174W, YRF1-6, YNL338W, YNL337W, YRF1-7

Chip-on-chip (direct evidence; Workman 2006, PMID 16709784). Strain S288c. Genes bound (17):
CLB3, ENT5, YRF1-1, YER189W, VID22, STP3, YLR462W, YRF1-6, COS1, ZNG1, ALG12, HSH49, YPR202W, YBL111C, MIX23, REG2, YER188C-A

Chip-on-chip (direct evidence; Lee 2002, PMID 12399584). Strain S288c. Condition: YPD medium; mid-log phase. Genes bound (59):
YCL068C, BUD5, PAU3, RDS1, RPS16B, RXT3, YDR541C, PAU10, YDR543C, YDR544C, YFL063W, PAU11, RPL24B, COS6, YHL049C, COS8, PAU13, RPS27B, MSR1, RPL42B, YIL177C, FAF1, YIR040C, YJL225C, RPS22A,
VPS55, MGM101, COS5, YKL225W, YLL067C, YLL066C, YLL065W, PAU18, FRE8, VMA6, YLR460C, PAU4, YRF1-4, YML133C, RPS18B, RPL13B, YMR324C, PAU19, YRF1-6, YNL338W, YNL337W, CIT1, ZNG1, COS10, PAU6,
YOL162W, MDH2, YOR318C, YRF1-7, PMA2, ARR3, YBL111C, YBL109W, SNR63

Beta-gal - wt vs TF mutant (indirect evidence; PMID 40816512). Strain BY4743. Condition: YPD medium. Genes positively regulated (1):
CMK2

Beta-gal - wt vs TF mutant (indirect evidence; PMID 40816512). Strain BY4743. Condition: YPD medium + 0.2M CaCl2 (calcium stress). Genes positively regulated (1):
CMK2

Microarray analysis - wt vs TF overexpression (indirect evidence; Chua 2006, PMID 16880382). Condition: Cells grown in selective medium supplemented with 2% raffinose before induction with 2% galactose for 3 h. Genes negatively regulated (103):
TPS1, MBA1, PGS1, HMRA1, YDL144C, NSE4, SIT4, CDC34, LCB2, ILT1, RPA14, ADR1, HTB1, TIM11, MRPS28, HXT7, ADA2, RSM28, SAM2, HXT13, IES6, RIP1, URA3, RPS26B, FTR1,
FMP10, RPN11, MIC19, GSY1, HXK1, COX13, YGK1, SEC9, DPC29, YGR045C, GCD2, PEX4, YHB1, QCR10, MSR1, HXT4, COX23, TPM2, RPI1, SEC28, MAM33, AGE2, BAR1, YIR044C, SUI2,
CYC1, ABM1, ATP2, URA1, MRPL31, SRP21, HAP4, YKL091C, SDH2, LOT6, PSR2, IZH3, YLR030W, YLR036C, MEF1, GAL2, SAM1, EMG1, QRI5, ATP14, MRPL15, NMD4, BDF1, NDI1, CUE4,
ARP9, FET3, MRPS17, ROT1, MRPS18, TOS6, COX5A, HHF2, PUB1, TIM23, HXT11, PFK27, RPL18A, ZEO1, RPP2A, CKB2, CYT1, PIN2, SFG1, BMS1, ATP4, TIF6, NUT2, MRP21, ACH1,
SCO1, RPS11B, IRC8

Microarray analysis - wt vs TF overexpression (indirect evidence; Chua 2006, PMID 16880382). Condition: Cells grown in selective medium supplemented with 2% raffinose before induction with 2% galactose for 3 h. Genes positively regulated (181):
IRA1, MAL31, PGK1, HSP30, BPH1, AAD3, MPH2, SOR2, ADY3, RDI1, PPH21, FMP16, PDC2, AFR1, ARO1, MTC5, CPR1, DIN7, DON1, ATP22, DIT2, PDR15, TRS120, TOM1, MFA1,
RPL37B, FIT1, STL1, SEC3, YER138W-A, SPI1, BEM2, BRR2, RIM15, PAU5, MSH4, FAB1, ULI1, MET10, POX1, PMR1, CWC23, GPG1, GSC2, YGR067C, ROM1, PDC6, CTT1, DBF2, SOL4,
OSH3, RTC3, TRA1, ARO9, DSE2, LAM1, ENO2, PAU14, SUC2, UBP7, TAO3, SGA1, FAR1, IME2, TPH3, CYR1, SAG1, TOR1, SFC1, SOD1, ECM27, LIH1, DMO1, FRE2, TOR2,
FAT3, LST4, KDX1, NNR2, CWP1, OSI1, FBA1, MET14, SRL3, PCK1, VPS13, NFG1, PDC1, PDC5, YLR152C, YLR161W, IDP2, TFS1, ADY4, IRC20, ECI1, MMS22, ROM2, FBP1, FMP27,
PAU4, ARG81, YML083C, TDA9, RSE1, CAT2, VRL1, AEP1, YMR085W, SNZ1, STO1, PAH1, ALD3, ALD2, RGM1, YMR196W, RRP5, GAD1, HOR7, UBP15, YMR315W, ADH6, PEX6, SIP3, POP1,
THO2, YNL134C, NST1, SFB2, NCE103, BIO3, FRE4, DSE4, YNR068C, MAN2, AIF1, AAD15, ENB1, YOL153C, GRE2, RTC1, MSN1, DDR2, IRC10, AUS1, CRS5, AKR2, LPX1, UBP2, ULS1,
TOA1, HER1, RIM20, CPA1, PDR10, ALD4, ATF1, THI21, GUP2, EEB1, RGL1, NCR1, CIT3, PDH1, ATH1, COG4, THI22, AXL1, GDB1, OPT2, GPB2, MYO4, PSK1, TEL1, NUP170,
MOH1, YRO2, ALY2, TDH1, YKR104W, YLR035C-A

Microarray analysis - WT vs TF Deletion (indirect evidence; Reimand 2010, PMID 20385592). Strain BY4741; S288C; R1158. Condition: Standard YPD conditions Dataset ewxtracted from The Longhorn Array Database (LAD). Transcription factor gene deletion. Genes positively regulated (93):
PTC4, CKS1, DUR12, BUD23, YCR049C, ARE1, YCR050C, CDC39, YCR099C, GLT1, SNQ2, PPH3, KIN1, ATC1, YDR274C, RNH202, GIC2, SVF1, DXO1, YEL075C, RAD23, SMB1, VHR2, YER152C, OXA1,
TMT1, YER187W, YFL068W, RTS3, YRF1-3, DOG1, CRP1, YHR219W, YIL067C, NUC1, PHO90, TAH11, BAT2, OAC1, TRM2, HIF1, DRS1, NOC3, RLP24, MLO50, ICT1, MSL5, SLS1, TOS4, CDC25,
GAS2, ILV5, CSR1, SST2, ALO1, CDC5, UTP15, RGM1, CLN1, FAA4, DSK2, ATM1, UPA2, YPT11, ORC5, FOL1, SPC98, DMA2, GCD10, DBP6, AAD15, IMA2, MCH4, WSC3, NDJ1,
CSI2, HIR2, WHI2, MCT1, MKK1, GCD1, FRT1, PRT1, ATF1, YRF1-7, YPL245W, SEN54, YPL073C, SSN3, TRM44, SWI1, SUT2, NCL1

Microarray analysis - WT vs TF Deletion (indirect evidence; Reimand 2010, PMID 20385592). Strain BY4741; S288C; R1158. Condition: Standard YPD conditions Dataset ewxtracted from The Longhorn Array Database (LAD). Transcription factor gene deletion. Genes negatively regulated (164):
TPS1, ATG42, SSE2, YPC1, SDS24, OM14, YBR287W, YCL042W, GLK1, HSP30, GYP7, YDL124W, YET3, STP4, GPD1, ATP16, PST1, EMC10, TPS2, SED1, SDH4, YDR222W, PMP3, HXT7, GRX2,
PMP2, GLC3, KRE29, PIC2, GPP2, RGI1, SPI1, YER158C, HSP12, GSY1, IGD1, PRM8, PNC1, STF2, UGA1, YGR127W, TPO2, YGR139W, GPC1, YGR182C, QCR9, YGR237C, LSC2, SOL4, RIE1,
COS8, AIM17, SLT2, ARO9, COA1, AIM19, NRE1, YIR043C, IRC9, YJL017W, CYC1, MCR1, SDH3, YET1, MSN4, SFK1, GPX1, KTR2, DAD2, SDH2, UBI4, ENT4, HSP104, POM33, YEH1,
YPS1, YPS3, ASP3-1, ASP3-3, YLR177W, TFS1, NCW2, SYM1, YLR252W, YLR257W, GSY2, YLR297W, TMA10, ORM2, YLR374C, STP3, COX8, MSC1, NDI1, NGL3, TSL1, ATP18, YMR007W, PLB1, ADI1,
MSS1, RCH1, YET2, ISF1, YMR084W, YMR103C, YPK2, PGM2, NDE1, YMR181C, GAD1, COX7, GSR1, YMR315W, DIA1, YNL324W, BXI1, GOR1, PPN2, YNL208W, NNR1, CHS1, YGP1, YNL115C, POR1,
COX5A, CRZ1, MRP7, CIT1, ARE2, YNR066C, PFK27, ATP19, SDH5, INP54, DDR2, RRT8, CMK2, ECM3, STE13, RCN2, HRK1, TPO4, YOR289W, YOR338W, ATP15, YPL247C, USV1, TPK2, PEP4,
YPL088W, YDC1, CIP1, LSP1, YOP1, BDH2, UIP3, KTD1, MST28, RFS1, YRO2, MRX18, NET1, TDH1
